A KEGG ortholog group

[Diseases]
* Spermatogenic failure (H01282)

[Functional classification]
* KEGG Orthology (KO) > Brite Hierarchies > Protein families: genetic information processing > Ubiquitin system
* KEGG Orthology (KO) > Brite Hierarchies > Protein families: genetic information processing > Chromosome and associated proteins
* Ubiquitin system > Ubiquitin ligases (E3) > UBL E3 ligases
* Chromosome and associated proteins > Eukaryotic type > Meiosis-specific proteins > Others

The ortholog described above: E3 SUMO-protein ligase RNF212
KEGG ortholog K25662
Symbol: RNF212
EC: 2.3.2.-

[Genes in model organisms]
* Homo sapiens (human): RNF212B, RNF212
* Mus musculus (house mouse): Rnf212b, Rnf212
* Drosophila melanogaster (fruit fly): narya, vilya, nenya
* Caenorhabditis elegans (nematode): zhp-2, zhp-1, zhp-3, zhp-4
* Saccharomyces cerevisiae (budding yeast): CST9
* Rattus norvegicus (rat): Rnf212b, Rnf212

[Cross-references]
* GO: 0019789

[References]
* Reynolds A et al. RNF212 is a dosage-sensitive regulator of crossing-over during mammalian meiosis. Nat Genet 45:269-78 (2013) doi:10.1038/ng.2541
